One subsystem of iEC042_1314, a genome-scale metabolic model of Escherichia coli 042: 132 reactions and 49 genes.

- Acetoacetyl-ACP + H+ + NADPH ⇌ (3R)-3-Hydroxyacyl-[acyl-carrier protein] + NADP+ in the cytosol. 3-oxoacyl-[acyl-carrier-protein] reductase (n-C4:0) (EC 1.1.1.100), encoded by fabG [EC042_1163].
- (3R)-3-Hydroxyacyl-[acyl-carrier protein] → But-2-enoyl-[acyl-carrier protein] + H2O in the cytosol. 3-hydroxyacyl-[acyl-carrier-protein] dehydratase (n-C4:0) (EC 4.2.1.58), encoded by fabA [EC042_1039] or fabZ [EC042_0178].
- But-2-enoyl-[acyl-carrier protein] + H+ + NADH → Butyryl-ACP (n-C4:0ACP) + NAD+ in the cytosol. Enoyl-[acyl-carrier-protein] reductase (NADH) (n-C4:0) (EC 2.3.1.-), encoded by fabI [EC042_1414].
- Butyryl-ACP (n-C4:0ACP) + H+ + Malonyl-[acyl-carrier protein] → 3-Oxohexanoyl-[acyl-carrier protein] + Acyl carrier protein + CO2 in the cytosol. 3-oxoacyl-[acyl-carrier-protein] synthase (n-C6:0) (EC 2.3.1.86), encoded by fabF [EC042_1165] or fabB [EC042_2564].
- 3-Oxohexanoyl-[acyl-carrier protein] + H+ + NADPH ⇌ (R)-3-Hydroxyhexanoyl-[acyl-carrier protein] + NADP+ in the cytosol. 3-oxoacyl-[acyl-carrier-protein] reductase (n-C6:0) (EC 2.3.1.86, 2.3.1.-, 2.3.1.85, 1.1.1.100), encoded by fabG [EC042_1163].
- (R)-3-Hydroxyhexanoyl-[acyl-carrier protein] → H2O + Trans-Hex-2-enoyl-[acyl-carrier protein] in the cytosol. 3-hydroxyacyl-[acyl-carrier-protein] dehydratase (n-C6:0) (EC 2.3.1.85, 4.2.1.58, 2.3.1.86, 4.2.1.59, 2.3.1.-), encoded by fabA [EC042_1039] or fabZ [EC042_0178].
- H+ + NADH + Trans-Hex-2-enoyl-[acyl-carrier protein] → Hexanoyl-ACP (n-C6:0ACP) + NAD+ in the cytosol. Enoyl-[acyl-carrier-protein] reductase (NADH) (n-C6:0) (EC 2.3.1.-), encoded by fabI [EC042_1414].
- H+ + Hexanoyl-ACP (n-C6:0ACP) + Malonyl-[acyl-carrier protein] → 3-Oxooctanoyl-[acyl-carrier protein] + Acyl carrier protein + CO2 in the cytosol. 3-oxoacyl-[acyl-carrier-protein] synthase (n-C8:0) (EC 2.3.1.86), encoded by fabB [EC042_2564] or fabF [EC042_1165].
- 3-Oxooctanoyl-[acyl-carrier protein] + H+ + NADPH ⇌ (R)-3-Hydroxyoctanoyl-[acyl-carrier protein] + NADP+ in the cytosol. 3-oxoacyl-[acyl-carrier-protein] reductase (n-C8:0) (EC 2.3.1.86, 2.3.1.-, 2.3.1.85, 1.1.1.100), encoded by fabG [EC042_1163].
- (R)-3-Hydroxyoctanoyl-[acyl-carrier protein] → H2O + Trans-Oct-2-enoyl-[acyl-carrier protein] in the cytosol. 3-hydroxyacyl-[acyl-carrier-protein] dehydratase (n-C8:0) (EC 2.3.1.85, 4.2.1.58, 2.3.1.86, 4.2.1.61, 4.2.1.59, 2.3.1.-), encoded by fabA [EC042_1039] or fabZ [EC042_0178].
- H+ + NADH + Trans-Oct-2-enoyl-[acyl-carrier protein] → NAD+ + Octanoyl-ACP (n-C8:0ACP) in the cytosol. Enoyl-[acyl-carrier-protein] reductase (NADH) (n-C8:0) (EC 2.3.1.-), encoded by fabI [EC042_1414].
- H+ + Malonyl-[acyl-carrier protein] + Octanoyl-ACP (n-C8:0ACP) → 3-Oxodecanoyl-[acyl-carrier protein] + Acyl carrier protein + CO2 in the cytosol. 3-oxoacyl-[acyl-carrier-protein] synthase (n-C10:0) (EC 2.3.1.86), encoded by fabB [EC042_2564] or fabF [EC042_1165].
- 3-Oxodecanoyl-[acyl-carrier protein] + H+ + NADPH ⇌ (R)-3-Hydroxydecanoyl-[acyl-carrier protein] + NADP+ in the cytosol. 3-oxoacyl-[acyl-carrier-protein] reductase (n-C10:0) (EC 2.3.1.86, 2.3.1.-, 2.3.1.85, 1.1.1.100), encoded by fabG [EC042_1163].
- (R)-3-Hydroxydecanoyl-[acyl-carrier protein] → H2O + Trans-Dec-2-enoyl-[acyl-carrier protein] in the cytosol. 3-hydroxyacyl-[acyl-carrier-protein] dehydratase (n-C10:0) (EC 2.3.1.85, 4.2.1.58, 4.2.1.60, 2.3.1.86, 4.2.1.61, 4.2.1.59, 2.3.1.-), encoded by fabA [EC042_1039] or fabZ [EC042_0178].
- H+ + NADH + Trans-Dec-2-enoyl-[acyl-carrier protein] → Decanoyl-ACP (n-C10:0ACP) + NAD+ in the cytosol. Enoyl-[acyl-carrier-protein] reductase (NADH) (n-C10:0) (EC 2.3.1.-), encoded by fabI [EC042_1414].
- Decanoyl-ACP (n-C10:0ACP) + H+ + Malonyl-[acyl-carrier protein] → 3-Oxododecanoyl-[acyl-carrier protein] + Acyl carrier protein + CO2 in the cytosol. 3-oxoacyl-[acyl-carrier-protein] synthase (n-C12:0) (EC 2.3.1.86), encoded by fabF [EC042_1165] or fabB [EC042_2564].
- 3-Oxododecanoyl-[acyl-carrier protein] + H+ + NADPH ⇌ (R)-3-Hydroxydodecanoyl-[acyl-carrier protein] + NADP+ in the cytosol. 3-oxoacyl-[acyl-carrier-protein] reductase (n-C12:0) (EC 2.3.1.86, 2.3.1.-, 2.3.1.85, 1.1.1.100), encoded by fabG [EC042_1163].
- (R)-3-Hydroxydodecanoyl-[acyl-carrier protein] → H2O + Trans-Dodec-2-enoyl-[acyl-carrier protein] in the cytosol. 3-hydroxyacyl-[acyl-carrier-protein] dehydratase (n-C12:0) (EC 2.3.1.85, 4.2.1.58, 4.2.1.60, 2.3.1.86, 4.2.1.61, 4.2.1.59, 2.3.1.-), encoded by fabZ [EC042_0178] or fabA [EC042_1039].
- H+ + NADH + Trans-Dodec-2-enoyl-[acyl-carrier protein] → Dodecanoyl-ACP (n-C12:0ACP) + NAD+ in the cytosol. Enoyl-[acyl-carrier-protein] reductase (NADH) (n-C12:0) (EC 2.3.1.-), encoded by fabI [EC042_1414].
- Dodecanoyl-ACP (n-C12:0ACP) + H+ + Malonyl-[acyl-carrier protein] → 3-Oxotetradecanoyl-[acyl-carrier protein] + Acyl carrier protein + CO2 in the cytosol. 3-oxoacyl-[acyl-carrier-protein] synthase (n-C14:0) (EC 2.3.1.86), encoded by fabB [EC042_2564] or fabF [EC042_1165].
- 3-Oxotetradecanoyl-[acyl-carrier protein] + H+ + NADPH ⇌ (R)-3-Hydroxytetradecanoyl-[acyl-carrier protein] + NADP+ in the cytosol. 3-oxoacyl-[acyl-carrier-protein] reductase (n-C14:0) (EC 2.3.1.86, 2.3.1.-, 2.3.1.85, 1.1.1.100), encoded by fabG [EC042_1163].
- (R)-3-Hydroxytetradecanoyl-[acyl-carrier protein] → H2O + Trans-Tetradec-2-enoyl-[acyl-carrier protein] in the cytosol. 3-hydroxyacyl-[acyl-carrier-protein] dehydratase (n-C14:0) (EC 2.3.1.85, 2.3.1.86, 4.2.1.61, 4.2.1.59, 2.3.1.-), encoded by fabA [EC042_1039] or fabZ [EC042_0178].
- H+ + NADH + Trans-Tetradec-2-enoyl-[acyl-carrier protein] → Myristoyl-ACP (n-C14:0ACP) + NAD+ in the cytosol. Enoyl-[acyl-carrier-protein] reductase (NADH) (n-C14:0) (EC 2.3.1.-), encoded by fabI [EC042_1414].
- H+ + Malonyl-[acyl-carrier protein] + Myristoyl-ACP (n-C14:0ACP) → 3-Oxohexadecanoyl-[acyl-carrier protein] + Acyl carrier protein + CO2 in the cytosol. 3-oxoacyl-[acyl-carrier-protein] synthase (n-C16:0) (EC 2.3.1.86), encoded by fabB [EC042_2564] or fabF [EC042_1165].
- 3-Oxohexadecanoyl-[acyl-carrier protein] + H+ + NADPH ⇌ R-3-hydroxypalmitoyl-[acyl-carrier protein] + NADP+ in the cytosol. 3-oxoacyl-[acyl-carrier-protein] reductase (n-C16:0) (EC 2.3.1.86, 2.3.1.-, 2.3.1.85, 1.1.1.100), encoded by fabG [EC042_1163].
- R-3-hydroxypalmitoyl-[acyl-carrier protein] → H2O + Trans-Hexadec-2-enoyl-[acyl-carrier protein] in the cytosol. 3-hydroxyacyl-[acyl-carrier-protein] dehydratase (n-C16:0) (EC 2.3.1.85, 2.3.1.86, 4.2.1.61, 4.2.1.59, 2.3.1.-), encoded by fabA [EC042_1039] or fabZ [EC042_0178].
- H+ + NADH + Trans-Hexadec-2-enoyl-[acyl-carrier protein] → NAD+ + Palmitoyl-ACP (n-C16:0ACP) in the cytosol. Enoyl-[acyl-carrier-protein] reductase (NADH) (n-C16:0) (EC 1.3.1.9), encoded by fabI [EC042_1414].
- H+ + Malonyl-[acyl-carrier protein] + Palmitoyl-ACP (n-C16:0ACP) → 3-Oxooctadecanoyl-[acyl-carrier protein] + Acyl carrier protein + CO2 in the cytosol. 3-oxoacyl-[acyl-carrier-protein] synthase (n-C18:0) (EC 2.3.1.41), encoded by fabF [EC042_1165] or fabB [EC042_2564].
- 3-Oxooctadecanoyl-[acyl-carrier protein] + H+ + NADPH ⇌ (R)-3-Hydroxyoctadecanoyl-[acyl-carrier protein] + NADP+ in the cytosol. 3-oxoacyl-[acyl-carrier-protein] reductase (n-C18:0) (EC 1.1.1.100), encoded by fabG [EC042_1163].
- (R)-3-Hydroxyoctadecanoyl-[acyl-carrier protein] → H2O + Trans-octadec-2-enoyl-[acyl-carrier protein] in the cytosol. 3-hydroxyacyl-[acyl-carrier-protein] dehydratase (n-C18:0) (EC 4.2.1.61, 4.2.1.-, 2.3.1.-), encoded by fabA [EC042_1039] or fabZ [EC042_0178].
- H+ + NADH + Trans-octadec-2-enoyl-[acyl-carrier protein] → NAD+ + Octadecanoyl-ACP (n-C18:0ACP) in the cytosol. Enoyl-[acyl-carrier-protein] reductase (NADH) (n-C18:0) (EC 1.3.1.9), encoded by fabI [EC042_1414].
- H+ + NADPH + Trans-octadec-2-enoyl-[acyl-carrier protein] → NADP+ + Octadecanoyl-ACP (n-C18:0ACP) in the cytosol. Enoyl-[acyl-carrier-protein] reductase (NADPH) (n-C18:0) (EC 1.3.1.10), encoded by fabI [EC042_1414].
- Acyl carrier protein + ATP + Tetradecanoate (n-C14:0) → AMP + Myristoyl-ACP (n-C14:0ACP) + Diphosphate in the cytosol. Acyl-[acyl-carrier-protein] synthetase (n-C14:0) (EC 6.2.1.20), encoded by aas [EC042_3034] and acpP [EC042_1164].
- H2O + Myristoyl-ACP (n-C14:0ACP) → Acyl carrier protein + H+ + Tetradecanoate (n-C14:0) in the cytosol. Fatty-acyl-ACP hydrolase (EC 3.1.2.14), encoded by acpH [EC042_0437].
- Acyl carrier protein + ATP + Tetradecenoate (n-C14:1) → AMP + Diphosphate + Cis-tetradec-7-enoyl-[acyl-carrier protein] (n-C14:1) in the cytosol. Acyl-[acyl-carrier-protein] synthetase  (n-C14:1) (EC 6.2.1.20), encoded by aas [EC042_3034] and acpP [EC042_1164].
- H+ + Malonyl-[acyl-carrier protein] + Cis-tetradec-7-enoyl-[acyl-carrier protein] (n-C14:1) → 3-oxo-cis-palm-9-eoyl-[acyl-carrier protein] + Acyl carrier protein + CO2 in the cytosol. 3-oxoacyl-[acyl-carrier-protein] synthase (n-C16:1) (EC 2.3.1.41), encoded by fabB [EC042_2564].
- 3-oxo-cis-palm-9-eoyl-[acyl-carrier protein] + H+ + NADPH → (R)-3-hydroxy-cis-palm-9-eoyl-[acyl-carrier protein] + NADP+ in the cytosol. 3-oxoacyl-[acyl-carrier-protein] reductase (n-C16:1) (EC 1.1.1.100), encoded by fabG [EC042_1163].
- (R)-3-hydroxy-cis-palm-9-eoyl-[acyl-carrier protein] → H2O + Trans-3-cis-9-palmitoleoyl-[acyl-carrier protein] in the cytosol. 3-hydroxyacyl-[acyl-carrier-protein] dehydratase (n-C16:1) (EC 4.2.1.61), encoded by fabZ [EC042_0178] or fabA [EC042_1039].
- H+ + NADH + Trans-3-cis-9-palmitoleoyl-[acyl-carrier protein] → Cis-hexadec-9-enoyl-[acyl-carrier protein] (n-C16:1) + NAD+ in the cytosol. Enoyl-[acyl-carrier-protein] reductase (NADH) (n-C16:1) (EC 1.3.1.9), encoded by fabI [EC042_1414].
- H+ + Cis-hexadec-9-enoyl-[acyl-carrier protein] (n-C16:1) + Malonyl-[acyl-carrier protein] → 3-oxo-cis-vacc-11-enoyl-[acyl-carrier protein] + Acyl carrier protein + CO2 in the cytosol. 3-oxoacyl-[acyl-carrier-protein] synthase (n-C18:1) (EC 2.3.1.179), encoded by fabF [EC042_1165].
- 3-oxo-cis-vacc-11-enoyl-[acyl-carrier protein] + H+ + NADPH → (R)-3-hydroxy-cis-vacc-11-enoyl-[acyl-carrier protein] + NADP+ in the cytosol. 3-oxoacyl-[acyl-carrier-protein] reductase (n-C18:1) (EC 1.1.1.100), encoded by fabG [EC042_1163].
- (R)-3-hydroxy-cis-vacc-11-enoyl-[acyl-carrier protein] → H2O + Trans-3-cis-11-vacceoyl-[acyl-carrier protein] in the cytosol. 3-hydroxyacyl-[acyl-carrier-protein] dehydratase (n-C18:1) (EC 4.2.1.61), encoded by fabA [EC042_1039] or fabZ [EC042_0178].
- H+ + NADH + Trans-3-cis-11-vacceoyl-[acyl-carrier protein] → NAD+ + Cis-octadec-11-enoyl-[acyl-carrier protein] (n-C18:1) in the cytosol. Enoyl-[acyl-carrier-protein] reductase (NADH) (n-C18:1) (EC 1.3.1.9), encoded by fabI [EC042_1414].
- H+ + NADPH + Trans-3-cis-11-vacceoyl-[acyl-carrier protein] → NADP+ + Cis-octadec-11-enoyl-[acyl-carrier protein] (n-C18:1) in the cytosol. Enoyl-[acyl-carrier-protein] reductase (NADPH) (n-C18:1) (EC 1.3.1.10), encoded by fabI [EC042_1414].
- Acyl carrier protein + ATP + Hexadecanoate (n-C16:0) → AMP + Palmitoyl-ACP (n-C16:0ACP) + Diphosphate in the cytosol. Acyl-[acyl-carrier-protein] synthetase  (n-C16:0) (EC 6.2.1.20), encoded by aas [EC042_3034] and acpP [EC042_1164].
- H2O + Palmitoyl-ACP (n-C16:0ACP) → Acyl carrier protein + H+ + Hexadecanoate (n-C16:0) in the cytosol. Fatty-acyl-ACP hydrolase (EC 3.1.2.14), encoded by acpH [EC042_0437].
- Acyl carrier protein + ATP + Hexadecenoate (n-C16:1) → AMP + Cis-hexadec-9-enoyl-[acyl-carrier protein] (n-C16:1) + Diphosphate in the cytosol. Acyl-[acyl-carrier-protein] synthetase  (n-C16:1), encoded by aas [EC042_3034] and acpP [EC042_1164].
- H2O + Cis-hexadec-9-enoyl-[acyl-carrier protein] (n-C16:1) → Acyl carrier protein + H+ + Hexadecenoate (n-C16:1) in the cytosol. Fatty-acyl-ACP hydrolase (EC 3.1.2.14), encoded by acpH [EC042_0437].
- Acyl carrier protein + ATP + Octadecenoate (n-C18:1) → AMP + Cis-octadec-11-enoyl-[acyl-carrier protein] (n-C18:1) + Diphosphate in the cytosol. Acyl-[acyl-carrier-protein] synthetase  (n-C18:1), encoded by aas [EC042_3034] and acpP [EC042_1164].
- Acyl carrier protein + ATP + Octadecanoate (n-C18:0) → AMP + Octadecanoyl-ACP (n-C18:0ACP) + Diphosphate in the cytosol. Acyl-[acyl-carrier-protein] synthetase  (n-C18:0) (EC 6.2.1.20), encoded by aas [EC042_3034] and acpP [EC042_1164].
- Acyl carrier protein + ATP + Dodecanoate (n-C12:0) → AMP + Dodecanoyl-ACP (n-C12:0ACP) + Diphosphate in the cytosol. Acyl-[acyl-carrier-protein] synthetase  (n-C12:0) (EC 6.2.1.), encoded by aas [EC042_3034] and acpP [EC042_1164].
- Dodecanoyl-ACP (n-C12:0ACP) + H2O → Acyl carrier protein + Dodecanoate (n-C12:0) + H+ in the cytosol. Fatty-acyl-ACP hydrolase (EC 3.1.2.21), encoded by acpH [EC042_0437].
- Acyl carrier protein + ATP + Decanoate (n-C10:0) → AMP + Decanoyl-ACP (n-C10:0ACP) + Diphosphate in the cytosol. Acyl-[acyl-carrier-protein] synthetase  (n-C10:0) (EC 6.2.1.20), encoded by aas [EC042_3034] and acpP [EC042_1164].
- Decanoyl-ACP (n-C10:0ACP) + H2O → Acyl carrier protein + Decanoate (n-C10:0) + H+ in the cytosol. Fatty-acyl-ACP hydrolase (EC 3.1.2.21), encoded by acpH [EC042_0437].
- Acyl carrier protein + ATP + Octanoate (n-C8:0) → AMP + Octanoyl-ACP (n-C8:0ACP) + Diphosphate in the cytosol. Acyl-[acyl-carrier-protein] synthetase  (n-C8:0) (EC 6.2.1.), encoded by aas [EC042_3034] and acpP [EC042_1164].
- H2O + Octanoyl-ACP (n-C8:0ACP) → Acyl carrier protein + H+ + Octanoate (n-C8:0) in the cytosol. Fatty-acyl-ACP hydrolase (EC 3.1.2.21), encoded by acpH [EC042_0437].
- H+ + NADPH + Trans-3-cis-9-palmitoleoyl-[acyl-carrier protein] → Cis-hexadec-9-enoyl-[acyl-carrier protein] (n-C16:1) + NADP+ in the cytosol. Enoyl-[acyl-carrier-protein] reductase (NADPH) (n-C16:1) (EC 1.3.1.10), encoded by fabI [EC042_1414].
- H2O + Cis-tetradec-7-enoyl-[acyl-carrier protein] (n-C14:1) → Acyl carrier protein + H+ + Tetradecenoate (n-C14:1) in the cytosol. Fatty-acyl-ACP hydrolase (EC 3.1.2.14), encoded by acpH [EC042_0437].
- H+ + NADPH + Trans-Hexadec-2-enoyl-[acyl-carrier protein] → NADP+ + Palmitoyl-ACP (n-C16:0ACP) in the cytosol. Enoyl-[acyl-carrier-protein] reductase (NADPH) (n-C16:0) (EC 1.3.1.10), encoded by fabI [EC042_1414].
- H+ + NADPH + Trans-Tetradec-2-enoyl-[acyl-carrier protein] → Myristoyl-ACP (n-C14:0ACP) + NADP+ in the cytosol. Enoyl-[acyl-carrier-protein] reductase (NADPH) (n-C14:0) (EC 2.3.1.86), encoded by fabI [EC042_1414].
- H+ + NADPH + Trans-Dodec-2-enoyl-[acyl-carrier protein] → Dodecanoyl-ACP (n-C12:0ACP) + NADP+ in the cytosol. Enoyl-[acyl-carrier-protein] reductase (NADPH) (n-C12:0) (EC 2.3.1.86), encoded by fabI [EC042_1414].
- H+ + NADPH + Trans-Dec-2-enoyl-[acyl-carrier protein] → Decanoyl-ACP (n-C10:0ACP) + NADP+ in the cytosol. Enoyl-[acyl-carrier-protein] reductase (NADPH) (n-C10:0) (EC 2.3.1.86), encoded by fabI [EC042_1414].
- Trans-Dec-2-enoyl-[acyl-carrier protein] ⇌ Cis-dec-3-enoyl-[acyl-carrier protein] (n-C10:1) in the cytosol. Trans-2-decenoyl-ACP isomerase, encoded by fabA [EC042_1039].
- Cis-dec-3-enoyl-[acyl-carrier protein] (n-C10:1) + H+ + Malonyl-[acyl-carrier protein] → 3-oxo-cis-dodec-5-enoyl-[acyl-carrier protein] + Acyl carrier protein + CO2 in the cytosol. 3-oxoacyl-[acyl-carrier-protein] synthase (n-C12:1) (EC 2.3.1.41), encoded by fabB [EC042_2564].
- 3-oxo-cis-dodec-5-enoyl-[acyl-carrier protein] + H+ + NADPH → (R)-3-hydroxy-cis-dodec-5-enoyl-[acyl-carrier protein] + NADP+ in the cytosol. 3-oxoacyl-[acyl-carrier-protein] reductase (n-C12:1) (EC 1.1.1.100), encoded by fabG [EC042_1163].
- (R)-3-hydroxy-cis-dodec-5-enoyl-[acyl-carrier protein] → H2O + Trans-3-cis-5-dodecenoyl-[acyl-carrier protein] in the cytosol. 3-hydroxyacyl-[acyl-carrier-protein] dehydratase (n-C12:1) (EC 4.2.1.61), encoded by fabZ [EC042_0178] or fabA [EC042_1039].
- H+ + NADH + Trans-3-cis-5-dodecenoyl-[acyl-carrier protein] → Cis-dodec-5-enoyl-[acyl-carrier protein] (n-C12:1) + NAD+ in the cytosol. Enoyl-[acyl-carrier-protein] reductase (NADH) (n-C12:1) (EC 1.3.1.9), encoded by fabI [EC042_1414].
- Cis-dodec-5-enoyl-[acyl-carrier protein] (n-C12:1) + H+ + Malonyl-[acyl-carrier protein] → 3-oxo-cis-myristol-7-eoyl-[acyl-carrier protein] + Acyl carrier protein + CO2 in the cytosol. 3-oxoacyl-[acyl-carrier-protein] synthase (n-C14:1) (EC 2.3.1.41), encoded by fabB [EC042_2564].
- 3-oxo-cis-myristol-7-eoyl-[acyl-carrier protein] + H+ + NADPH → (R)-3-hydroxy-cis-myristol-7-eoyl-[acyl-carrier protein] + NADP+ in the cytosol. 3-oxoacyl-[acyl-carrier-protein] reductase (n-C14:1) (EC 1.1.1.100), encoded by fabG [EC042_1163].
- (R)-3-hydroxy-cis-myristol-7-eoyl-[acyl-carrier protein] → H2O + Trans-3-cis-7-myristoleoyl-[acyl-carrier protein] in the cytosol. 3-hydroxyacyl-[acyl-carrier-protein] dehydratase (n-C14:1) (EC 4.2.1.61), encoded by fabA [EC042_1039] or fabZ [EC042_0178].
- H+ + NADPH + Trans-3-cis-7-myristoleoyl-[acyl-carrier protein] → NADP+ + Cis-tetradec-7-enoyl-[acyl-carrier protein] (n-C14:1) in the cytosol. Enoyl-[acyl-carrier-protein] reductase (NADPH) (n-C14:1) (EC 1.3.1.10), encoded by fabI [EC042_1414].
- H+ + NADH + Trans-3-cis-7-myristoleoyl-[acyl-carrier protein] → NAD+ + Cis-tetradec-7-enoyl-[acyl-carrier protein] (n-C14:1) in the cytosol. Enoyl-[acyl-carrier-protein] reductase (NADH) (n-C14:1) (EC 1.3.1.9), encoded by fabI [EC042_1414].
- H+ + NADPH + Trans-3-cis-5-dodecenoyl-[acyl-carrier protein] → Cis-dodec-5-enoyl-[acyl-carrier protein] (n-C12:1) + NADP+ in the cytosol. Enoyl-[acyl-carrier-protein] reductase (NADPH) (n-C12:1) (EC 1.3.1.10), encoded by fabI [EC042_1414].
- H+ + NADPH + Trans-Oct-2-enoyl-[acyl-carrier protein] → NADP+ + Octanoyl-ACP (n-C8:0ACP) in the cytosol. Enoyl-[acyl-carrier-protein] reductase (NADPH) (n-C8:0) (EC 2.3.1.86), encoded by fabI [EC042_1414].
- H+ + NADPH + Trans-Hex-2-enoyl-[acyl-carrier protein] → Hexanoyl-ACP (n-C6:0ACP) + NADP+ in the cytosol. Enoyl-[acyl-carrier-protein] reductase (NADPH) (n-C6:0) (EC 2.3.1.86), encoded by fabI [EC042_1414].
- But-2-enoyl-[acyl-carrier protein] + H+ + NADPH → Butyryl-ACP (n-C4:0ACP) + NADP+ in the cytosol. Enoyl-[acyl-carrier-protein] reductase (NADPH) (n-C4:0) (EC 2.3.1.86), encoded by fabI [EC042_1414].
- 2 D-Alanine + ATP ⇌ ADP + D-Alanyl-D-alanine + H+ + Phosphate in the cytosol. D-alanine-D-alanine ligase (reversible) (EC 6.3.2.4), encoded by ddlA [EC042_0413] or ddlB [EC042_0093].
- D-Alanyl-D-alanine + ATP + UDP-N-acetylmuramoyl-L-alanyl-D-gamma-glutamyl-meso-2,6-diaminopimelate → ADP + H+ + Phosphate + UDP-N-acetylmuramoyl-L-alanyl-D-glutamyl-meso-2,6-diaminopimeloyl-D-alanyl-D-alanine in the cytosol. UDP-N-acetylmuramoyl-L-alanyl-D-glutamyl-meso-2,6-diaminopimeloyl-D-alanyl-D-alanine synthetase (EC 6.3.2.10), encoded by murF [EC042_0087].
- Undecaprenyl phosphate + UDP-N-acetylmuramoyl-L-alanyl-D-glutamyl-meso-2,6-diaminopimeloyl-D-alanyl-D-alanine → Undecaprenyl-diphospho-N-acetylmuramoyl-L-alanyl-D-glutamyl-meso-2,6-diaminopimeloyl-D-alanyl-D-alanine + UMP in the cytosol. Phospho-N-acetylmuramoyl-pentapeptide-transferase (meso-2,6-diaminopimelate) (EC 2.7.8.13), encoded by mraY [EC042_0088].
- UDP-N-acetyl-D-glucosamine + Undecaprenyl-diphospho-N-acetylmuramoyl-L-alanyl-D-glutamyl-meso-2,6-diaminopimeloyl-D-alanyl-D-alanine → H+ + Undecaprenyl-diphospho-N-acetylmuramoyl-(N-acetylglucosamine)-L-ala-D-glu-meso-2,6-diaminopimeloyl-D-ala-D-ala + UDP in the cytosol. UDP-N-acetylglucosamine-N-acetylmuramyl-(pentapeptide)pyrophosphoryl-undecaprenol N-acetylglucosamine transferase (EC 2.4.1.227), encoded by murG [EC042_0091].
- Ethanolamine → Acetaldehyde + Ammonium in the cytosol. Ethanolamine ammonia-lyase (EC 4.3.1.7), encoded by eutC [EC042_2648] and eutB [EC042_2649].
- ATP [cytosol] + CoA [cytosol] + Decanoate (n-C10:0) [periplasm] + H+ [periplasm] → AMP [cytosol] + Decanoyl-CoA (n-C10:0CoA) [cytosol] + H+ [cytosol] + Diphosphate [cytosol]. Fatty-acid-CoA ligase (decanoate transport via vectoral Co-A coupling), encoded by fadD [EC042_1970] or fadK [EC042_1868].
- Decanoyl-CoA (n-C10:0CoA) + H2O → CoA + Decanoate (n-C10:0) + H+ in the cytosol. Fatty-acid-CoA thioesterase (decanoate) (EC 3.1.2.2), encoded by tesB [EC042_0490].
- ATP [cytosol] + CoA [cytosol] + Dodecanoate (n-C12:0) [periplasm] + H+ [periplasm] → AMP [cytosol] + Dodecanoyl-CoA (n-C12:0CoA) [cytosol] + H+ [cytosol] + Diphosphate [cytosol]. Fatty-acid-CoA ligase (dodecanoate transport via vectoral Co-A coupling), encoded by fadK [EC042_1868] or fadD [EC042_1970].
- Dodecanoyl-CoA (n-C12:0CoA) + H2O → CoA + Dodecanoate (n-C12:0) + H+ in the cytosol. Fatty-acid-CoA thioesterase (dodecanoate) (EC 3.1.2.2), encoded by tesB [EC042_0490].
- ATP [cytosol] + CoA [cytosol] + H+ [periplasm] + Tetradecanoate (n-C14:0) [periplasm] → AMP [cytosol] + H+ [cytosol] + Diphosphate [cytosol] + Tetradecanoyl-CoA (n-C14:0CoA) [cytosol]. Fatty-acid-CoA ligase (tetradecanoate transport via vectoral Co-A coupling), encoded by fadK [EC042_1868] or fadD [EC042_1970].
- H2O + Tetradecanoyl-CoA (n-C14:0CoA) → CoA + H+ + Tetradecanoate (n-C14:0) in the cytosol. Fatty-acid-CoA thioesterase (tetradecanoate) (EC 3.1.2.2), encoded by tesB [EC042_0490].
- ATP [cytosol] + CoA [cytosol] + H+ [periplasm] + Tetradecenoate (n-C14:1) [periplasm] → AMP [cytosol] + H+ [cytosol] + Diphosphate [cytosol] + Tetradecenoyl-CoA (n-C14:1CoA) [cytosol]. Fatty-acid-CoA ligase (tetradecenoate transport via vectoral Co-A coupling), encoded by fadK [EC042_1868] or fadD [EC042_1970].
- H2O + Tetradecenoyl-CoA (n-C14:1CoA) → CoA + H+ + Tetradecenoate (n-C14:1) in the cytosol. Fatty-acid-CoA thioesterase (tetradecenoate), encoded by tesB [EC042_0490].
- ATP [cytosol] + CoA [cytosol] + H+ [periplasm] + Hexadecanoate (n-C16:0) [periplasm] → AMP [cytosol] + H+ [cytosol] + Palmitoyl-CoA (n-C16:0CoA) [cytosol] + Diphosphate [cytosol]. Fatty-acid-CoA ligase (hexadecanoate transport via vectoral Co-A coupling), encoded by fadK [EC042_1868] or fadD [EC042_1970].
- H2O + Palmitoyl-CoA (n-C16:0CoA) → CoA + H+ + Hexadecanoate (n-C16:0) in the cytosol. Fatty-acid-CoA thioesterase (hexadecanoate) (EC 3.1.2.22, 3.1.2.2), encoded by tesB [EC042_0490].
- ATP [cytosol] + CoA [cytosol] + H+ [periplasm] + Hexadecenoate (n-C16:1) [periplasm] → AMP [cytosol] + H+ [cytosol] + Hexadecenoyl-CoA (n-C16:1CoA) [cytosol] + Diphosphate [cytosol]. Fatty-acid-CoA ligase (hexadecenoate transport via vectoral Co-A coupling), encoded by fadD [EC042_1970] or fadK [EC042_1868].
- H2O + Hexadecenoyl-CoA (n-C16:1CoA) → CoA + H+ + Hexadecenoate (n-C16:1) in the cytosol. Fatty-acid-CoA thioesterase (hexadecenoate), encoded by tesB [EC042_0490].
- ATP [cytosol] + CoA [cytosol] + H+ [periplasm] + Octadecanoate (n-C18:0) [periplasm] → AMP [cytosol] + H+ [cytosol] + Diphosphate [cytosol] + Stearoyl-CoA (n-C18:0CoA) [cytosol]. Fatty-acid-CoA ligase (octadecanoate transport via vectoral Co-A coupling), encoded by fadK [EC042_1868] or fadD [EC042_1970].
- H2O + Stearoyl-CoA (n-C18:0CoA) → CoA + H+ + Octadecanoate (n-C18:0) in the cytosol. Fatty-acid-CoA thioesterase (octadecanoate) (EC 3.1.2.2), encoded by tesB [EC042_0490].
- ATP [cytosol] + CoA [cytosol] + H+ [periplasm] + Octadecenoate (n-C18:1) [periplasm] → AMP [cytosol] + H+ [cytosol] + Octadecenoyl-CoA (n-C18:1CoA) [cytosol] + Diphosphate [cytosol]. Fatty-acid-CoA ligase (octadecenoate transport via vectoral Co-A coupling), encoded by fadD [EC042_1970] or fadK [EC042_1868].
- H2O + Octadecenoyl-CoA (n-C18:1CoA) → CoA + H+ + Octadecenoate (n-C18:1) in the cytosol. Fatty-acid-CoA thioesterase (octadecenoate), encoded by tesB [EC042_0490].
- ATP [cytosol] + CoA [cytosol] + H+ [periplasm] + Hexanoate (n-C6:0) [periplasm] → AMP [cytosol] + H+ [cytosol] + Hexanoyl-CoA (n-C6:0CoA) [cytosol] + Diphosphate [cytosol]. Fatty-acid-CoA ligase (hexanoate transport via vectoral Co-A coupling), encoded by fadD [EC042_1970] or fadK [EC042_1868].
- H2O + Hexanoyl-CoA (n-C6:0CoA) → CoA + H+ + Hexanoate (n-C6:0) in the cytosol. Fatty-acid-CoA thioesterase (hexanoate), encoded by tesB [EC042_0490].
- ATP [cytosol] + CoA [cytosol] + H+ [periplasm] + Octanoate (n-C8:0) [periplasm] → AMP [cytosol] + H+ [cytosol] + Octanoyl-CoA (n-C8:0CoA) [cytosol] + Diphosphate [cytosol]. Fatty-acid-CoA ligase (octanoate transport via vectoral Co-A coupling), encoded by fadD [EC042_1970] or fadK [EC042_1868].
- H2O + Octanoyl-CoA (n-C8:0CoA) → CoA + H+ + Octanoate (n-C8:0) in the cytosol. Fatty-acid-CoA thioesterase (octanoate), encoded by tesB [EC042_0490].
- Acetyl-CoA + D-Glucosamine 1-phosphate → N-Acetyl-D-glucosamine 1-phosphate + CoA + H+ in the cytosol. Glucosamine-1-phosphate N-acetyltransferase (EC 2.3.1.4, 2.3.1.157), encoded by glmU [EC042_4116].
- N-Acetyl-D-glucosamine 1-phosphate + H+ + UTP → Diphosphate + UDP-N-acetyl-D-glucosamine in the cytosol. UDP-N-acetylglucosamine diphosphorylase (EC 2.7.7.23), encoded by glmU [EC042_4116].
- UDP-N-acetyl-D-glucosamine + Undecaprenyl phosphate → UMP + Undecaprenyl diphospho N-acetyl-glucosamine in the cytosol. UDP-N-acetylglucosamine:undecaprenylphosphate N-acetylglucosamine -1-phosphate transferase, encoded by rfe [EC042_4161].
- UDP-N-acetyl-D-mannosaminouronate + Undecaprenyl diphospho N-acetyl-glucosamine → H+ + UDP + Undecaprenyl-diphospho-N-acetylglucosamine-N-acetylmannosaminuronate in the cytosol. UDP-N-acetyl-D-mannosaminuronic acid transferase (EC 2.4.1.180), encoded by rffM [EC042_4172].
- DTDP-4-acetamido-4,6-dideoxy-D-galactose + Undecaprenyl-diphospho-N-acetylglucosamine-N-acetylmannosaminuronate → DTDP + H+ + Undecaprenyl-diphospho N-acetylglucosamine-N-acetylmannosaminuronate-N-acetamido-4,6-dideoxy-D-galactose in the cytosol. DTDP-N-4-acetamido-4,6-dideoxy-D-galactose transferase (EC 2.4.1.325), encoded by rffT [EC042_4170].
- UDP-N-acetyl-D-glucosamine ⇌ UDP-N-acetyl-D-mannosamine in the cytosol. UDP-N-acetylglucosamine 2-epimerase (EC 5.1.3.14), encoded by rffE [EC042_4163].
- H2O + 2 NAD+ + UDP-N-acetyl-D-mannosamine → 3 H+ + 2 NADH + UDP-N-acetyl-D-mannosaminouronate in the cytosol. UDP-N-acetyl-D-mannosamine oxidoreductase (EC 1.1.1.336), encoded by rffD [EC042_4164].
- Phosphoenolpyruvate + UDP-N-acetyl-D-glucosamine → Phosphate + UDP-N-acetyl-3-O-(1-carboxyvinyl)-D-glucosamine in the cytosol. UDP-N-acetylglucosamine 1-carboxyvinyltransferase (EC 2.5.1.7), encoded by murA [EC042_3479].
- H+ + NADPH + UDP-N-acetyl-3-O-(1-carboxyvinyl)-D-glucosamine → NADP+ + UDP-N-acetylmuramate in the cytosol. UDP-N-acetylenolpyruvoylglucosamine reductase (EC 1.3.1.98), encoded by murB [EC042_4344].
- L-Alanine + ATP + UDP-N-acetylmuramate → ADP + H+ + Phosphate + UDP-N-acetylmuramoyl-L-alanine in the cytosol. UDP-N-acetylmuramoyl-L-alanine synthetase (EC 6.3.2.8), encoded by murC [EC042_0092].
- ATP + D-Glutamate + UDP-N-acetylmuramoyl-L-alanine → ADP + H+ + Phosphate + UDP-N-acetylmuramoyl-L-alanyl-D-glutamate in the cytosol. UDP-N-acetylmuramoyl-L-alanyl-D-glutamate synthetase (EC 6.3.2.9), encoded by murD [EC042_0089].
- Meso-2,6-Diaminoheptanedioate + ATP + UDP-N-acetylmuramoyl-L-alanyl-D-glutamate → ADP + H+ + Phosphate + UDP-N-acetylmuramoyl-L-alanyl-D-gamma-glutamyl-meso-2,6-diaminopimelate in the cytosol. UDP-N-acetylmuramoyl-L-alanyl-D-glutamyl-meso-2,6-diaminopimelate synthetase (EC 6.3.2.13), encoded by murE [EC042_0086].
- DTTP + D-Glucose 1-phosphate + H+ → DTDPglucose + Diphosphate in the cytosol. Glucose-1-phosphate thymidylyltransferase (EC 2.7.7.24), encoded by rffH [EC042_4166].
- DTDPglucose → DTDP-4-dehydro-6-deoxy-D-glucose + H2O in the cytosol. DTDPglucose 4,6-dehydratase (EC 4.2.1.46), encoded by rffG [EC042_4165].
- DTDP-4-dehydro-6-deoxy-D-glucose + L-Glutamate → 2-Oxoglutarate + DTDP-4-amino-4,6-dideoxy-D-galactose in the cytosol. DTDP-4-amino-4,6-dideoxy-D-glucose transaminase (EC 2.6.1.59), encoded by rffA [EC042_4168].
- Acetyl-CoA + DTDP-4-amino-4,6-dideoxy-D-galactose → CoA + DTDP-4-acetamido-4,6-dideoxy-D-galactose + H+ in the cytosol. DTDP-4-amino-4,6-dideoxy-D-glucose acetyltransferase (EC 2.3.1.210), encoded by rffC [EC042_4167].
- D-Glucose 1-phosphate + H+ + UTP → Diphosphate + UDPglucose in the cytosol. UTP-glucose-1-phosphate uridylyltransferase (irreversible) (EC 2.7.7.9, 2.7.7.64), encoded by galU [EC042_1291].
- H2O + 2 NAD+ + UDPglucose → 3 H+ + 2 NADH + UDP-D-glucuronate in the cytosol. UDPglucose 6-dehydrogenase (EC 1.1.1.22), encoded by ugd [EC042_2271].
- D-Fructose 6-phosphate + L-Glutamine → D-Glucosamine 6-phosphate + L-Glutamate in the cytosol. Glutamine-fructose-6-phosphate transaminase (EC 2.6.1.16), encoded by glmS [EC042_4115].
- D-Glucosamine 1-phosphate ⇌ D-Glucosamine 6-phosphate in the cytosol. Phosphoglucosamine mutase (EC 5.4.2.10), encoded by glmM [EC042_3467].
- D-Glutamate ⇌ L-Glutamate in the cytosol. Glutamate racemase (EC 5.1.1.3), encoded by murI [EC042_4342].
- H2O + 1D-myo-Inositol 1-phosphate → Myo-Inositol + Phosphate in the cytosol. Myo-inositol 1-phosphatase (EC 3.1.3.25), encoded by suhB [EC042_2737].
- H2O + Undecaprenyl diphosphate → H+ + Phosphate + Undecaprenyl phosphate in the cytosol. Undecaprenyl-diphosphatase, encoded by EC042_0932 or pgpB [EC042_1403] or uppP [EC042_3351].
- Undecaprenyl phosphate + Uridine 5''-diphospho-{beta}-4-deoxy-4-amino-L-arabinose → Undecaprenyl phosphate-4-amino-4-deoxy-L-arabinose + UDP in the cytosol. Undecaprenyl phosphate 4-amino-4-deoxy L-arabinose synthase, encoded by arnC [EC042_2497].
- H2O + Undecaprenyl diphosphate → H+ + Phosphate + Undecaprenyl phosphate in the periplasm. Undecaprenyl-diphosphatase (periplasm), encoded by pgpB [EC042_1403] or uppP [EC042_3351] or EC042_0932.
- GDP-4-dehydro-6-deoxy-D-mannose → GDP-4-oxo-L-fucose in the cytosol. GDP-4-dehydro-6-deoxy-D-mannose epimerase (EC 5), encoded by fcl [EC042_2289].
- GDP-4-oxo-L-fucose + H+ + NADPH → GDP-L-fucose + NADP+ in the cytosol. GDP-4-oxo-L-fucose reductase (EC 1.1.1.271), encoded by fcl [EC042_2289].
- GDP-D-mannose + H2O → GDP + H+ + D-Mannose in the cytosol. GDP-mannose mannosyl hydrolase, encoded by nudD [EC042_2288].
- GDP-D-mannose + H2O → GMP + 2 H+ + D-Mannose 1-phosphate in the cytosol. GDP-mannose phyrophosphatase (EC 3.6.1.-, 3.6.1.21), encoded by EC042_2666.
- GDP + H+ + D-Mannose 1-phosphate → GDP-D-mannose + Phosphate in the cytosol. Mannose-1-phosphate guanylyltransferase (GDP) (EC 2.7.7.22), encoded by manC [EC042_2286].
- GDP-D-mannose → GDP-4-dehydro-6-deoxy-D-mannose + H2O in the cytosol. GDP-D-mannose dehydratase (EC 4.2.1.47), encoded by gmd [EC042_2290].

Subsystem: Cell Envelope Biosynthesis